lead acetate
Carassius carassius, Comparative Toxicogenomics Database, MeSH C008261

Effects on cell and tissue processes:
- [lead acetate co-treated with Zinc Sulfate co-treated with benzo(k)fluoranthene] results in increased lipid oxidation, in Liver (PMID 24500392)
- [lead acetate co-treated with Zinc Sulfate] results in increased lipid oxidation, in Liver (PMID 24500392)
- lead acetate results in increased lipid oxidation, in Liver (PMID 24500392)
- lead acetate affects positive regulation of superoxide dismutase activity, in Liver (PMID 24500392)
- [lead acetate co-treated with Zinc Sulfate co-treated with benzo(k)fluoranthene] results in increased positive regulation of superoxide dismutase activity, in Liver (PMID 24500392)
- [lead acetate co-treated with Zinc Sulfate] results in increased positive regulation of superoxide dismutase activity, in Liver (PMID 24500392)
